LRRCC1 (leucine rich repeat and coiled-coil domain containing 1)
Signalling relations curated in SPIKE. Organism: Homo sapiens.

- Upstream: CREB1 activates (+) LRRCC1 by transcription regulation. CREB1 TF target genes [Sherman 2010, PMID 20864035]
- Interacts with: FADD (Y2H) [PMID 16169070, 17145710]; CAPNS1 (Y2H) [PMID 16169070, 17145710]